# Morphine addiction - Homo sapiens (human)
KEGG pathway hsa05032
Organism: Homo sapiens (human) (Eukaryotes > Animals > Mammals > Primates)
Class: Human Diseases > Substance dependence

Morphine is an alkaloid from the plant extracts of opium poppy. Although morphine is highly effective for the treatment of pain, it is also known to be intensely addictive. We now know that the most important brain-reward circuit involves dopamine (DA) -containing neurons in the ventral tegmental area (VTA) of the midbrain and their target areas in the limbic forebrain, in particular, the nucleus accumbens (NAc) and frontal regions of cerebral cortex. Morphine can cause indirect excitation of VTA dopamine neurons by reducing inhibitory synaptic transmission mediated by GABAergic neurons. The chronic use of morphine is characterized by adaptive changes in neurons and neuronal communication; such adaptations (e.g., 'superactivation' of adenylyl cyclase) must underlie altered behaviour associated with morphine dependence and withdrawal syndrome, as well as drug-induced craving and relapse to drug use.

[Interactions and regulation]
  4-Aminobutanoate activates GABRR3 group (GABRR3, GABRA1, GABRA2, GABRA3, GABRA4, GABRA5, GABRA6, GABRB1, GABRB2, GABRB3, GABRD, GABRE, GABRG1, GABRG2, GABRG3, GABRP, GABRR1, GABRR2, GABRQ) and GABBR1/GABBR2.
  GABBR1/GABBR2 activates GNB5 group (GNB5, GNAI1, GNAI2, GNAI3, GNAO1, GNB1, GNB2, GNB3, GNG3, GNG4, GNG5, GNG7, GNG10, GNG11, GNGT1, GNGT2, GNG13, GNG2, GNG12, GNB4, GNG8).
  GNB5 group activates KCNJ6.
  Morphine sulfate (USP)/Morphine hydrochloride hydrate (JP19)/Morphine (BAN) activates OPRM1.
  OPRM1 activates GNB5 group.
  GNB5 group activates KCNJ3 group (KCNJ3, KCNJ5, KCNJ6, KCNJ9).
  GNB5 group inhibits ADCY1 group (ADCY1, ADCY2, ADCY3, ADCY5, ADCY6, ADCY7, ADCY8, ADCY9, ADCY4) and CACNA1A/CACNA1B.
  ADCY1 group activates 3',5'-Cyclic AMP.
  3',5'-Cyclic AMP activates PRKACA/PRKACB/PRKACG.
  GRK2 group (GRK2, GRK3, GRK4, GRK5, GRK6) activates OPRM1 by phosphorylation.
  OPRM1 activates GNAS.
  GNB5 group activates ADCY1 group.
  PRKACA/PRKACB/PRKACG activates GNB5 group by phosphorylation.
  GNAS activates ADCY1 group.
  Dopamine activates DRD1.
  DRD1 activates GNAS.
  ARRB1/ARRB2 binds OPRM1.
  PRKCA/PRKCB/PRKCG activates ADCY1 group.
  PRKCA/PRKCB/PRKCG activates GNB5 group by phosphorylation.
  Adenosine activates ADORA1.

[Genes]
  GNB5 (10681): G protein subunit beta 5 [K04539]
  ADCY1 (107): adenylate cyclase 1 [K08041; EC 4.6.1.1]
  ADCY2 (108): adenylate cyclase 2 [K08042; EC 4.6.1.1]
  PDE10A (10846): phosphodiesterase 10A [K18438; EC 3.1.4.17, 3.1.4.35]
  ADCY3 (109): adenylate cyclase 3 [K08043; EC 4.6.1.1]
  ADCY5 (111): adenylate cyclase 5 [K08045; EC 4.6.1.1]
  ADCY6 (112): adenylate cyclase 6 [K08046; EC 4.6.1.1]
  ADCY7 (113): adenylate cyclase 7 [K08047; EC 4.6.1.1]
  ADCY8 (114): adenylate cyclase 8 [K08048; EC 4.6.1.1]
  ADCY9 (115): adenylate cyclase 9 [K08049; EC 4.6.1.1]
  ADORA1 (134): adenosine A1 receptor [K04265]
  SLC32A1 (140679): solute carrier family 32 member 1 [K15015]
  GRK2 (156): G protein-coupled receptor kinase 2 [K00910; EC 2.7.11.15]
  GRK3 (157): G protein-coupled receptor kinase 3 [K00910; EC 2.7.11.15]
  DRD1 (1812): dopamine receptor D1 [K04144]
  ADCY4 (196883): adenylate cyclase 4 [K08044; EC 4.6.1.1]
  GABRR3 (200959): gamma-aminobutyric acid type A receptor subunit rho3 [K05190]
  GABBR1 (2550): gamma-aminobutyric acid type B receptor subunit 1 [K04615]
  GABRA1 (2554): gamma-aminobutyric acid type A receptor subunit alpha1 [K05175]
  GABRA2 (2555): gamma-aminobutyric acid type A receptor subunit alpha2 [K05175]
  GABRA3 (2556): gamma-aminobutyric acid type A receptor subunit alpha3 [K05175]
  GABRA4 (2557): gamma-aminobutyric acid type A receptor subunit alpha4 [K05175]
  GABRA5 (2558): gamma-aminobutyric acid type A receptor subunit alpha5 [K05175]
  GABRA6 (2559): gamma-aminobutyric acid type A receptor subunit alpha6 [K05175]
  GABRB1 (2560): gamma-aminobutyric acid type A receptor subunit beta1 [K05181]
  GABRB2 (2561): gamma-aminobutyric acid type A receptor subunit beta2 [K05181]
  GABRB3 (2562): gamma-aminobutyric acid type A receptor subunit beta3 [K05181]
  GABRD (2563): gamma-aminobutyric acid type A receptor subunit delta [K05184]
  GABRE (2564): gamma-aminobutyric acid type A receptor subunit epsilon [K05185]
  GABRG1 (2565): gamma-aminobutyric acid type A receptor subunit gamma1 [K05186]
  GABRG2 (2566): gamma-aminobutyric acid type A receptor subunit gamma2 [K05186]
  GABRG3 (2567): gamma-aminobutyric acid type A receptor subunit gamma3 [K05186]
  GABRP (2568): gamma-aminobutyric acid type A receptor subunit pi [K05189]
  GABRR1 (2569): gamma-aminobutyric acid type A receptor subunit rho1 [K05190]
  GABRR2 (2570): gamma-aminobutyric acid type A receptor subunit rho2 [K05190]
  PDE7B (27115): phosphodiesterase 7B [K18436; EC 3.1.4.53]
  GNAI1 (2770): G protein subunit alpha i1 [K04630]
  GNAI2 (2771): G protein subunit alpha i2 [K04630]
  GNAI3 (2773): G protein subunit alpha i3 [K04630]
  GNAO1 (2775): G protein subunit alpha o1 [K04534]
  GNAS (2778): GNAS complex locus [K04632]
  GNB1 (2782): G protein subunit beta 1 [K04536]
  GNB2 (2783): G protein subunit beta 2 [K04537]
  GNB3 (2784): G protein subunit beta 3 [K07825]
  GNG3 (2785): G protein subunit gamma 3 [K04540]
  GNG4 (2786): G protein subunit gamma 4 [K04541]
  GNG5 (2787): G protein subunit gamma 5 [K04542]
  GNG7 (2788): G protein subunit gamma 7 [K04543]
  GNG10 (2790): G protein subunit gamma 10 [K04545]
  GNG11 (2791): G protein subunit gamma 11 [K04546]
  GNGT1 (2792): G protein subunit gamma transducin 1 [K04548]
  GNGT2 (2793): G protein subunit gamma transducin 2 [K04549]
  GRK4 (2868): G protein-coupled receptor kinase 4 [K08291; EC 2.7.11.16]
  GRK5 (2869): G protein-coupled receptor kinase 5 [K08291; EC 2.7.11.16]
  GRK6 (2870): G protein-coupled receptor kinase 6 [K08291; EC 2.7.11.16]
  KCNJ3 (3760): potassium inwardly rectifying channel subfamily J member 3 [K04997]
  KCNJ5 (3762): potassium inwardly rectifying channel subfamily J member 5 [K04999]
  KCNJ6 (3763): potassium inwardly rectifying channel subfamily J member 6 [K05000]
  KCNJ9 (3765): potassium inwardly rectifying channel subfamily J member 9 [K05002]
  ARRB1 (408): arrestin beta 1 [K04439]
  ARRB2 (409): arrestin beta 2 [K04439]
  OPRM1 (4988): opioid receptor mu 1 [K04215]
  PDE11A (50940): phosphodiesterase 11A [K13298; EC 3.1.4.17, 3.1.4.35]
  PDE1A (5136): phosphodiesterase 1A [K13755; EC 3.1.4.17]
  PDE1C (5137): phosphodiesterase 1C [K13755; EC 3.1.4.17]
  PDE2A (5138): phosphodiesterase 2A [K18283; EC 3.1.4.17]
  PDE3A (5139): phosphodiesterase 3A [K13296, K19021; EC 3.1.4.17, 3.1.4.17]
  PDE3B (5140): phosphodiesterase 3B [K13296; EC 3.1.4.17]
  PDE4A (5141): phosphodiesterase 4A [K13293; EC 3.1.4.53]
  PDE4B (5142): phosphodiesterase 4B [K13293; EC 3.1.4.53]
  PDE4C (5143): phosphodiesterase 4C [K13293; EC 3.1.4.53]
  PDE4D (5144): phosphodiesterase 4D [K13293; EC 3.1.4.53]
  PDE7A (5150): phosphodiesterase 7A [K18436; EC 3.1.4.53]
  PDE8A (5151): phosphodiesterase 8A [K18437; EC 3.1.4.53]
  PDE1B (5153): phosphodiesterase 1B [K13755; EC 3.1.4.17]
  GNG13 (51764): G protein subunit gamma 13 [K04547]
  GNG2 (54331): G protein subunit gamma 2 [K07826]
  PRKACA (5566): protein kinase cAMP-activated catalytic subunit alpha [K04345; EC 2.7.11.11]
  PRKACB (5567): protein kinase cAMP-activated catalytic subunit beta [K04345; EC 2.7.11.11]
  PRKACG (5568): protein kinase cAMP-activated catalytic subunit gamma [K04345; EC 2.7.11.11]
  PRKCA (5578): protein kinase C alpha [K02677; EC 2.7.11.13]
  PRKCB (5579): protein kinase C beta [K02677, K19662; EC 2.7.11.13, 2.7.11.13]
  PRKCG (5582): protein kinase C gamma [K02677, K19663; EC 2.7.11.13, 2.7.11.13]
  GABRQ (55879): gamma-aminobutyric acid type A receptor subunit theta [K05192]
  GNG12 (55970): G protein subunit gamma 12 [K04347]
  GNB4 (59345): G protein subunit beta 4 [K04538]
  CACNA1A (773): calcium voltage-gated channel subunit alpha1 A [K04344]
  CACNA1B (774): calcium voltage-gated channel subunit alpha1 B [K04849]
  PDE8B (8622): phosphodiesterase 8B [K18437; EC 3.1.4.53]
  GNG8 (94235): G protein subunit gamma 8 [K04544]
  GABBR2 (9568): gamma-aminobutyric acid type B receptor subunit 2 [K04615]

[Compounds on the reference map, across all species]
AMP; Calcium cation; Adenosine; Potassium cation; 4-Aminobutanoate; 3',5'-Cyclic AMP; Cl-; Dopamine

[Drugs]
  Naloxone hydrochloride (JP18/USP); Meperidine hydrochloride (USP); Naltrexone hydrochloride (USP); Levomethadyl acetate (USAN); Methadyl acetate (USAN); Naltrexone (USAN/INN); Naloxone (INN); Pethidine (INN); Naldemedine tosylate (JAN/USAN); Benzhydrocodone (USAN/INN); Benzhydrocodone hydrochloride (USAN); Nalmefene hydrochloride hydrate (JAN); Naloxone hydrochloride dihydrate; Alphacetylmethadol (INN); Betacetylmethadol (INN); Allylprodine (INN); Alphameprodine (INN); Betameprodine (INN); Clonitazene (INN); Etonitazene (INN); Alphamethadol (INN); Betamethadol (INN); Isomethadone (INN); Alphaprodine (INN); Betaprodine (INN); Etoxeridine (INN); Hydroxypethidine (INN); Furethidine (INN); Piminodine (INN); Benzethidine (INN); Hydromorphinol (INN); Phenampromide (INN); Diampromide (INN); Morpheridin (INN); Properidine (INN)

[Related pathways]
  GABAergic synapse; Dopaminergic synapse

[References]
  Bailey CP and Connor M. Opioids: cellular mechanisms of tolerance and physical dependence. Curr Opin Pharmacol 5:60-8 (2005) doi:10.1016/j.coph.2004.08.012
  Williams JT et al. Cellular and synaptic adaptations mediating opioid dependence. Physiol Rev 81:299-343 (2001) doi:10.1152/physrev.2001.81.1.299
  Gintzler AR and Chakrabarti S. Post-opioid receptor adaptations to chronic morphine; altered functionality and associations of signaling molecules. Life Sci 79:717-22 (2006) doi:10.1016/j.lfs.2006.02.016
  Bonci A and Williams JT. A common mechanism mediates long-term changes in synaptic transmission after chronic cocaine and morphine. Neuron 16:631-9 (1996) PMID:8785060
  Liu JG and Anand KJ. Protein kinases modulate the cellular adaptations associated with opioid tolerance and dependence. Brain Res Brain Res Rev 38:1-19 (2001) doi:10.1016/S0165-0173(01)00057-1
  Shoji Y et al. Presynaptic inhibition of GABA(B)-mediated synaptic potentials in the ventral tegmental area during morphine withdrawal. J Neurosci 19:2347-55 (1999) doi:10.1523/JNEUROSCI.19-06-02347.1999
  Zhang Y et al. Morphine: a protective or destructive role in neurons? Neuroscientist 14:561-70 (2008) doi:10.1177/1073858408314434
  Tso PH and Wong YH. Molecular basis of opioid dependence: role of signal regulation by G-proteins. Clin Exp Pharmacol Physiol 30:307-16 (2003) doi:10.1046/j.1440-1681.2003.03835.x
  Johnson SW and North RA. Opioids excite dopamine neurons by hyperpolarization of local interneurons. J Neurosci 12:483-8 (1992) PMID:1346804
  Madhavan A et al. Opioid-Induced GABA potentiation after chronic morphine attenuates the rewarding effects of opioids in the ventral tegmental area. J Neurosci 30:14029-35 (2010) doi:10.1523/JNEUROSCI.3366-10.2010
  Bonci A and Williams JT. Increased probability of GABA release during withdrawal from morphine. J Neurosci 17:796-803 (1997) PMID:8987801
  Morikawa H and Paladini CA. Dynamic regulation of midbrain dopamine neuron activity: intrinsic, synaptic, and plasticity mechanisms. Neuroscience 198:95-111 (2011) doi:10.1016/j.neuroscience.2011.08.023
  Xi ZX and Stein EA. GABAergic mechanisms of opiate reinforcement . Alcohol Alcohol 37:485-94 (2002) doi:10.1093/alcalc/37.5.485
  Kalivas PW. Neurotransmitter regulation of dopamine neurons in the ventral tegmental area. Brain Res Brain Res Rev 18:75-113 (1993) PMID:8096779
  Jalabert M et al. Neuronal circuits underlying acute morphine action on dopamine neurons. Proc Natl Acad Sci U S A 108:16446-50 (2011) doi:10.1073/pnas.1105418108
  Chakrabarti S and Gintzler AR. Phosphorylation of Gbeta is augmented by chronic morphine and enhances Gbetagamma stimulation of adenylyl cyclase activity. Brain Res Mol Brain Res 119:144-51 (2003) doi:10.1016/j.molbrainres.2003.09.002
  Ferrer-Alcon M et al. Decreased immunodensities of micro-opioid receptors, receptor kinases GRK 2/6 and beta-arrestin-2 in postmortem brains of opiate addicts. Brain Res Mol Brain Res 121:114-22 (2004) doi:10.1016/j.molbrainres.2003.11.009
